Caption: Epidermal growth factor binding to the epidermal growth factor receptor causes it to dimerise and autophosphorylate in trans. This allows the binding GRB2 and SOS. This complex recruits and activates RAS, inducing RAS dimerisation and activation. Dimerised RAS recruits RAF, releasing RAF from an autoinhibited state and enabling it to recruit and phosphorylate MEK1/2. The protein components and stoichiometries at the cell membrane are poorly defined. MEK1/2 is then phosphorylated by RAF and released from the complex to bind and phosphorylate ERK1/2, activating ERK1/2 kinase activity. ERK1/2 can act in the cytoplasm to directly phosphorylate protein substrates, such as BIM to directly prevent apoptosis. ERK1/2 is also translocated to the nucleus for the activation of transcription factors such as FOS and ELK1, driving the transcription of hundreds of genes to promote cell proliferation and survival.
Paper: Inhibition of RAF dimers: it takes two to tango. Frazer A. Cook, et al. Biochem Soc Trans. 2021 Feb 26;49(1):237-251. PMC7924995, F1
Pathway figure: Simplified schematic representation of the RAS–RAF–MEK–ERK signaling pathway
